Ubiquinone biosynthesis in Rhodopseudomonas palustris (strain BisB5)

Class: Cofactor biosynthesis

Member: Ubiquinone/menaquinone biosynthesis C-methyltransferase UbiE, gene ubiE (RPD_0211), UniProt Q13EN8, EC 2.1.1.163, 2.1.1.201
  a 2-demethylmenaquinol + S-adenosyl-L-methionine = a menaquinol + S-adenosyl-L-homocysteine + H(+) [RHEA:42640]
  a 2-methoxy-6-(all-trans-polyprenyl)benzene-1,4-diol + S-adenosyl-L-methionine = a 5-methoxy-2-methyl-3-(all-trans-polyprenyl)benzene-1,4-diol + S-adenosyl-L-homocysteine + H(+) [RHEA:28286]
  Function: Methyltransferase required for the conversion of demethylmenaquinol (DMKH2) to menaquinol (MKH2) and the conversion of 2-polyprenyl-6-methoxy-1,4-benzoquinol (DDMQH2) to 2-polyprenyl-3-methyl-6-methoxy-1,4-benzoquinol (DMQH2).
  Evidence for the pathway: by sequence model
Member: Ubiquinone biosynthesis O-methyltransferase, gene ubiG (RPD_0100), UniProt Q13EZ9, EC 2.1.1.222, 2.1.1.64
  a 3-demethylubiquinol + S-adenosyl-L-methionine = a ubiquinol + S-adenosyl-L-homocysteine + H(+) [RHEA:44380]
  a 3-(all-trans-polyprenyl)benzene-1,2-diol + S-adenosyl-L-methionine = a 2-methoxy-6-(all-trans-polyprenyl)phenol + S-adenosyl-L-homocysteine + H(+) [RHEA:31411]
  Evidence for the pathway: by sequence model
